MNXR101932: Nucleoside-diphosphatase (dUDP)

Reaction: H(+) + dUMP + phosphate = dUDP + H2O
Mass and charge balanced.
Compounds:
- H(+) (MNXM1; mnx:PROTON), H, charge 1, SMILES [H+]
- dUMP (MNXM234; chebi:246422), C9H11N2O8P, charge -2, SMILES O=C1C=CN([C@H]2C[C@H](O)[C@@H](COP(=O)([O-])[O-])O2)C(=O)N1
- phosphate (MNXM9; chebi:43474), HO4P, charge -2, SMILES [H]OP(=O)([O-])[O-]
- dUDP (MNXM572; chebi:60471), C9H11N2O11P2, charge -3, SMILES O=C1C=CN([C@H]2C[C@H](O)[C@@H](COP(=O)([O-])OP(=O)([O-])[O-])O2)C(=O)N1
- H2O (WATER; mnx:WATER), H2O, charge 0, SMILES [H]O[H]
EC numbers: 3.6.1.23 (dUTP diphosphatase); 3.6.1.6 (nucleoside diphosphate phosphatase)

The same reaction in each source database:
- BiGG NDP8 (Nucleoside-diphosphatase (dUDP)): DUMP C9H11N2O8P + H+ + Phosphate = DUDP C9H11N2O11P2 + H2O H2O
- MetaCyc RXN-14220: dUDP + H2O = dUMP + phosphate + H+
- Rhea 64972: dUDP + H2O = dUMP + phosphate + H(+)
- SABIO-RK 10888: H2O + dUDP = Phosphate + dUMP
- ModelSEED rxn36935 (NDPase; ADPase; CDPase; GDPase; IDPase; NUCLEOSIDE-DIPHOSPHATASE-RXN.c.metaexp.DUDP_DUMP; UDPase; adenosine diphosphatase; adenosinepyrophosphatase; guanosine 5'-diphosphatase; guanosine diphosphatase; inosine 5'-diphosphatase; inosine diphosphatase; nucleoside 5'-diphosphatase; nucleoside diphosphate phosphatase; nucleoside diphosphate phosphohydrolase; nucleoside-diphosphatase; nucleoside-diphosphate phosphohydrolase; thiaminpyrophosphatase; type B nucleoside diphosphatase; type L nucleoside diphosphatase; uridine 5'-diphosphatase; uridine diphosphatase): H2O + dUDP = Phosphate + 2 H+ + dUMP
- VMH NDP8: Water + dUDP => h + hydrogenphosphate + dUMP
